Neurons
Organism: Homo sapiens
Source: PanglaoDB, cell type

Members (210):
AAK1, ABAT, ACSL4, AGRP, AIM2, AKAP8L, AQP1, ARHGDIG, ARID4A, ATP6V0A1, ATP6V1H, AVP, B3GAT2, BEX1, BEX2, CACNA2D1, CACNA2D2, CACNB3, CACNB4, CACNG2, CALB1, CALB2, CAMK2N1, CBARP, CCDC28B, CCK, CDK5, CELF6, CHAT, CHD6, CHN1, CHODL, CKMT1A, CLSTN3, CMIP, CNRIP1, CNTNAP2, COPG1, CPLX1, CPNE6, CSF3, CSPP1, CTTNBP2, CTXN2, CXCL1, CXCR5, DDN, DGKB, DIPK1B, DISP2
DLG4, DLGAP1, DNER, DNM3, DTD1, DUSP26, DYNC1I1, DYNC2I1, DZANK1, ELAVL3, EML5, ENO2, EPO, FAM181B, FBLN2, FBXW7, FLYWCH1, FMO1, FRRS1L, GABBR2, GABRA1, GABRG2, GAD1, GHSR, GNAI1, GNG2, GNL3L, GPATCH8, GPR162, GPRASP2, GRIA3, GRIA4, GRM5, HAP1, HDAC11, HOXC8, HPCA, ICAM5, IFIT3, IGF1, ISL1, KCNC1, KCNK1, KCNMA1, KMT2C, LUZP2, MAGEE1, MAP7D2, MATK, MATN2
MECP2, MEG3, MIAT, MYO5A, NAPG, NBEA, NCALD, NDN, NECAB2, NECAB3, NEFH, NEFM, NICN1, NMT1, NPY, NRGN, NRN1, NRSN2, NWD2, O55186, OGFOD1, OMP, P61215, P62838, PABPN1, PACSIN1, PCLO, PCP4, PCSK2, PDE1A, PNCK, PNISR, PNMA8A, PPP1R14C, PPP1R1B, PPP1R9A, PQBP1, PRMT2, PROX1, PRPH, PRUNE2, PTK2B, PTPN11, RASGRF1, RB1CC1, RBFOX3, RERE, RESP18, RGS17, RGS7BP
RHBDD2, RIMS3, RIN1, RIT2, RNF220, RNPC3, RORA, RYR2, SACS, SAFB, SAFB2, SCAMP1, SCN1A, SCN2B, SCN8A, SCRG1, SFSWAP, SGIP1, SHISA2, SLC11A1, SLC12A5, SLC17A6, SLC17A7, SLC1A1, SLC30A9, SLC32A1, SLC36A4, SLC6A17, SNAP25, SNHG11, SPOCK3, ST8SIA3, STMN2, STX1A, SYNE1, SYNPR, SYT5, TAC1, TCEAL3, TCEAL5, TCEAL6, TESC, TFF3, TH, TMEM130, TMEM179, TMEM191C, TMEM59L, TMEM91, TRIP11
TRO, TUBB3, VGF, VSNL1, ZCCHC12, ZCCHC7, ZIC1, ZMYND11, ZNF445, ZRSR2P1